MNXR129615: aldehyde oxidase

Reaction: N-(2-Dimethylaminoethyl)-9-oxo-10H-acridine-4-carboxamide (MNXM168380) + H2O2 (MNXM732620) = N-(2-Dimethylaminoethyl)acridine-4-carboxamide (MNXM168381) + O2 (MNXM735438) + H2O (WATER)
Mass and charge balanced.
Compounds:
- N-(2-Dimethylaminoethyl)-9-oxo-10H-acridine-4-carboxamide (MNXM168380; sabiorkM:25197), C18H19N3O2, charge 0, SMILES CN(C)CCN=C(O)C1=C2NC3=CC=CC=C3C(=O)C2=CC=C1
- H2O2 (MNXM732620; chebi:16240), H2O2, charge 0, SMILES [H]OO[H]
- N-(2-Dimethylaminoethyl)acridine-4-carboxamide (MNXM168381; sabiorkM:25266), C18H19N3O, charge 0, SMILES CN(C)CCN=C(O)C1=CC=CC2=CC3=CC=CC=C3N=C21
- O2 (MNXM735438; chebi:15379), O2, charge 0, SMILES O=O
- H2O (WATER; mnx:WATER), H2O, charge 0, SMILES [H]O[H]
EC numbers: 1.2.3.1 (aldehyde oxidase)

The same reaction in each source database:
- SABIO-RK 10324: H2O + O2 + N-(2-Dimethylaminoethyl)acridine-4-carboxamide = H2O2 + N-(2-Dimethylaminoethyl)-9-oxo-10H-acridine-4-carboxamide
